MNXR205458: reaction in the MetaNetX namespace

Reaction: (S)-carnitine [side 1] + Nervonyl carnitine [side 2] = (S)-carnitine [side 2] + Nervonyl carnitine [side 1]
Mass and charge balanced. Transport between compartments.

The same reaction in each source database:
- VMH HMR_2913: L-Carnitine [endoplasmic reticulum] + Nervonyl carnitine [cytosol] => L-Carnitine [cytosol] + Nervonyl carnitine [endoplasmic reticulum]
